Activation of metabotropic glutamate receptor
Key event 2036, AOP-Wiki

Level of organisation: Molecular
Downstream events: Inositol triphosphate receptor activation

Part of:
- Calcium overload in dopaminergic neurons of the substantia nigra leading to parkinsonian motor deficits (AOP 464, as molecular initiating event)